Equation: 1,1'-dihydroxy-1,1',2,2'-tetrahydrolycopene = rhodopin + H2O
Left side:
- 1,1'-dihydroxy-1,1',2,2'-tetrahydrolycopene: CHEBI:63065; formula C40H60O2, charge 0; SMILES CC(/C=C/C=C(C)/C=C/C=C(\C)CCCC(C)(C)O)=C\C=C\C=C(C)\C=C\C=C(C)\C=C\C=C(/C)CCCC(C)(C)O
Right side:
- rhodopin: CHEBI:35331; formula C40H58O, charge 0; SMILES CC(C)=CCC/C(C)=C/C=C/C(C)=C/C=C/C(C)=C/C=C/C=C(C)/C=C/C=C(C)/C=C/C=C(\C)CCCC(C)(C)O
- H2O [water]: CHEBI:15377; formula H2O, charge 0; SMILES O
Reaction SMILES (left to right): CC(/C=C/C=C(C)/C=C/C=C(\C)CCCC(C)(C)O)=C\C=C\C=C(C)\C=C\C=C(C)\C=C\C=C(/C)CCCC(C)(C)O>>CC(C)=CCC/C(C)=C/C=C/C(C)=C/C=C/C(C)=C/C=C/C=C(C)/C=C/C=C(C)/C=C/C=C(\C)CCCC(C)(C)O.[H]O[H]
Status: approved, chemically balanced.

Enzymes curated in Swiss-Prot (3 proteins, 3 organisms):
- Rhodobacter capsulatus (strain ATCC BAA-309 / NBRC 16581 / SB1003): crtC (P17058; experimental; PMID:12745254)
- Rubrivivax gelatinosus (Rhodocyclus gelatinosus) (Rhodopseudomonas gelatinosa): crtC (P95619; experimental; PMID:12745254, PMID:21590288)
- Thiocapsa roseopersicina: crtC (Q7X3G5; experimental; PMID:21590288)

Literature: PMID:21590288, PMID:12745254

Enzyme classification: EC 4.2.1.131, carotenoid 1,2-hydratase
Cross-references: KEGG R09790; MetaCyc RXN-12722
Rhea entry RHEA:31611.
